D-glycero-D-manno-heptose 7-phosphate biosynthesis in Escherichia coli (strain K12)

Class: Carbohydrate biosynthesis

Sub-pathway: D-glycero-alpha-D-manno-heptose 7-phosphate and D-glycero-beta-D-manno-heptose 7-phosphate from sedoheptulose 7-phosphate
Step 1 of 1: Phosphoheptose isomerase, gene gmhA (b0222), UniProt P63224, EC 5.3.1.28
  2 D-sedoheptulose 7-phosphate = D-glycero-alpha-D-manno-heptose 7-phosphate + D-glycero-beta-D-manno-heptose 7-phosphate [RHEA:27489] PMID:18056714
  Cofactors: Zn(2+)
  Location: Cytoplasm
  Function: Catalyzes the isomerization of sedoheptulose 7-phosphate in D-glycero-D-manno-heptose 7-phosphate.
